Pathway: GMP biosynthesis via salvage pathway
Organism: Salmonella paratyphi C (strain RKS4594)

Class: Purine metabolism

Sub-pathway: GMP from guanine
Step 1 of 1: Xanthine-guanine phosphoribosyltransferase, gene gpt (SPC_0328), UniProt C0Q6T6, EC 2.4.2.-, 2.4.2.22
  guanine + 5-phospho-alpha-D-ribose 1-diphosphate => GMP + diphosphate [RHEA:25424]
  xanthine + 5-phospho-alpha-D-ribose 1-diphosphate => XMP + diphosphate [RHEA:10800]
  hypoxanthine + 5-phospho-alpha-D-ribose 1-diphosphate => IMP + diphosphate [RHEA:17973]
  Cofactors: Mg(2+)
  Location: Cell inner membrane; Peripheral membrane protein
  Evidence for the pathway: by sequence model
